RHEA:45260: tetracosanoate(out) = tetracosanoate(in)

Participants:
- tetracosanoate (outside): CHEBI:31014; formula C24H47O2, charge -1; SMILES CCCCCCCCCCCCCCCCCCCCCCCC(=O)[O-]
- tetracosanoate (inside): CHEBI:31014; formula C24H47O2, charge -1; SMILES CCCCCCCCCCCCCCCCCCCCCCCC(=O)[O-]
Reaction SMILES (left to right): CCCCCCCCCCCCCCCCCCCCCCCC(=O)[O-]>>CCCCCCCCCCCCCCCCCCCCCCCC(=O)[O-]
Status: approved, transport across a membrane, chemically balanced.
Specific form of: a very long-chain fatty acid(out) = a very long-chain fatty acid(in) (RHEA:86471)

Enzymes curated in Swiss-Prot (5 proteins, 5 organisms):
- Homo sapiens (Human): CD36, Platelet glycoprotein 4 (P16671; experimental; PMID:21395585)
- Rattus norvegicus (Rat): Cd36, Platelet glycoprotein 4 (Q07969; experimental; PMID:18332148)
- Bos taurus (Bovine): CD36, Platelet glycoprotein 4 (P26201; by similarity)
- Mesocricetus auratus (Golden hamster): CD36, Platelet glycoprotein 4 (P70110; by similarity)
- Mus musculus (Mouse): Cd36, Platelet glycoprotein 4 (Q08857; curator inference; PMID:18332148)

Literature: PMID:18332148, PMID:21395585
